Caption: Synthesized compounds with different substituents.
Paper: Synthesis of Chalcone Derivatives: Inducing Apoptosis of HepG2 Cells via Regulating Reactive Oxygen Species and Mitochondrial Pathway. Hongtian Zhu, et al. Front Pharmacol. 2019;10:1341. PMC6874057, Scheme 1
Pathway figure: Synthesized compounds with different substituents
